Type: microRNA
Organism: Homo sapiens

Targets:
- [this microRNA] down-regulates the quantity of PPARG by post transcriptional regulation. PMID 26239616

Regulator: miR-27b
Identifier: URS000075B0A5_9606